Recent Advances in Heterologous Synthesis Paving Way for Future Green-Modular Bioindustries: A Review With Special Reference to Isoflavonoids
Recent Advances in Heterologous Synthesis Paving Way for Future Green-Modular Bioindustries: A Review With Special Reference to Isoflavonoids. Moon Sajid, et al. Front Bioeng Biotechnol. 2021;9:673270. PMC8282456, F3

Role of isoflavonoids in human health: biochanin-A and formononetin are involved in bone healing and regeneration effects by upregulating runt-related transcription factor 2 (RUNX2), osteocalcin (OCN) and bone morphogenetic protein 2 (BMP2) expression at the injury site (). Biochanin-A, formononetin, and daidzein also regulate osteoprotegerin (OPG), alkaline phosphatase (ALP), and receptor activator of nuclear factor κβ ligand (RANKL) expression; and these compounds are actively involved in osteogenic activities (). Additionally, an isoflavone mixture (biochanin-A, formononetin, and daidzein) promotes osteoblast cell differentiation and proliferation through the activation of the Wnt/β-catenin pathway (). Additionally, formononetin inactivates signaling pathways, namely, Janus kinase/signal transducers, and activators of transcription (JAK/STAT) pathway, protein kinase B (PKB or AKT) pathway and mitogen-activated protein kinase (extracellular signal regulated kinase 1/2) [MAPK (ERK1/2)] pathways and suppresses cell migration, invasion and angiogenesis (; ). Daidzein and genistein can inhibit expression of matrix metalloproteinase-2/9 (MMP2/9), phosphatidylinositol-3-kinase (PI3K) and forkhead box O-3 (FOXO3) and reduce the cancer cell proliferation. Through activation of fatty acid-binding protein (FABP), glycerol-3-phosphate acyltransferase 3 (GPAT3) and microsomal triglyceride transfer protein (MTTP), genistein and daidzein reduce lipid droplet accumulation. Both of these situations induce apoptosis in cancer cells (as reviewed by ). Genistein activates the expression of Bcl-2-associated X-protein (Bax/Bcl-2), cyclin D1 and caspase-3 pathways and suppressed PI3K/AKT phosphorylation, which results in genistein-induced G2/M cell cycle arrest (). Genistein activates peroxisome proliferator-activated receptor gamma (PPARγ) and enhances expression of superoxide dismutase (SOD) and catalase via Nrf2 activation ().

Candidate Homo sapiens genes, from OCR of the figure and alias matching: BMP2, MMP2, MMP9, FOXO3, GPAT3, MTTP, BCL2, BAX
Candidate Mus musculus genes, from OCR of the figure and alias matching: Bmp2, alp, ap, Apk, Mmp2, Mmp9, Foxo3, Gpat3, Mttp, Bcl2, Bax, di
